phosphatidylcholine biosynthesis V

Organism: Homo sapiens
Source: HumanCyc (gene list; steps from MetaCyc)

Reactions in order:
1. S-adenosyl-L-methionine + a phosphatidylethanolamine => a phosphatidyl-N-methylethanolamine + S-adenosyl-L-homocysteine + H+ (EC 2.1.1.17; 2.1.1.17-RXN)
2. S-adenosyl-L-methionine + a phosphatidyl-N-methylethanolamine => a phosphatidyl-N-dimethylethanolamine + H+ + S-adenosyl-L-homocysteine (EC 2.1.1.71; 2.1.1.71-RXN)
3. S-adenosyl-L-methionine + a phosphatidyl-N-dimethylethanolamine => a phosphatidylcholine + S-adenosyl-L-homocysteine + H+ (EC 2.1.1.71; RXN4FS-2)

Genes (1): PEMT

Identifier: PWY-6825
Pathway class: Phosphatidylcholine Biosynthesis
Linked pathways: a phosphatidylethanolamine -> phosphatidylserine and phosphatidylethanolamine biosynthesis I
Expected taxonomic range: Fungi; Opisthokonta; Bacteria
